WRN-Ku70-Ku80-PARP1 complex

Organism: Homo sapiens

Subunits
Poly [ADP-ribose] polymerase 1 (PARP1, UniProt P09874), EC 2.4.2.30. Involved in the base excision repair (BER) pathway, by catalyzing the poly(ADP-ribosyl)ation of a limited number of acceptor proteins involved in chromatin architecture and in DNA metabolism. This modification follows DNA damages and appears as an obligatory step in a detection/signaling pathway leading to the reparation of DNA strand breaks. Mediates the poly(ADP-ribosyl)ation of APLF and CHFR. Positively regulates the transcription of MTUS1 and negatively regulates the transcription of MTUS2/TIP150. With EEF1A1 and TXK, forms a complex that acts as a T-helper 1 (Th1) cell-specific transcription factor and binds the promoter of IFN-gamma to directly regulate its transcription, and is thus involved importantly in Th1 cytokine production.
Werner syndrome ATP-dependent helicase (WRN, UniProt Q14191), EC 3.6.4.12; 3.1.-.-. Multifunctional enzyme that has both magnesium and ATP-dependent DNA-helicase activity and 3'->5' exonuclease activity towards double-stranded DNA with a 5'-overhang. Has no nuclease activity towards single-stranded DNA or blunt-ended double-stranded DNA. Binds preferentially to DNA substrates containing alternate secondary structures, such as replication forks and Holliday junctions. May play an important role in the dissociation of joint DNA molecules that can arise as products of homologous recombination, at stalled replication forks or during DNA repair. Alleviates stalling of DNA polymerases at the site of DNA lesions. Important for genomic integrity. Plays a role in the formation of DNA replication focal centers; stably associates with foci elements generating binding sites for RP-A (By similarity).
X-ray repair cross-complementing protein 5 (XRCC5, UniProt P13010), EC 3.6.4.-. Single-stranded DNA-dependent ATP-dependent helicase. Has a role in chromosome translocation. The DNA helicase II complex binds preferentially to fork-like ends of double-stranded DNA in a cell cycle-dependent manner. It works in the 3'-5' direction. Binding to DNA may be mediated by XRCC6. Involved in DNA non-homologous end joining (NHEJ) required for double-strand break repair and V(D)J recombination. The XRCC5/6 dimer acts as regulatory subunit of the DNA-dependent protein kinase complex DNA-PK by increasing the affinity of the catalytic subunit PRKDC to DNA by 100-fold. The XRCC5/6 dimer is probably involved in stabilizing broken DNA ends and bringing them together. The assembly of the DNA-PK complex to DNA ends is required for the NHEJ ligation step. In association with NAA15, the XRCC5/6 dimer binds to the osteocalcin promoter and activates osteocalcin expression. The XRCC5/6 dimer probably also acts as a 5'-deoxyribose-5-phosphate lyase (5'-dRP lyase), by catalyzing the beta-elimination of the 5' deoxyribose-5-phosphate at an abasic site near double-strand breaks. XRCC5 probably acts as the catalytic subunit of 5'-dRP activity, and allows to 'clean' the termini of abasic sites, a class of nucleotide damage commonly associated with strand breaks, before such broken ends can be joined. The XRCC5/6 dimer together with APEX1 acts as a negative regulator of transcription.
X-ray repair cross-complementing protein 6 (XRCC6, UniProt P12956), EC 3.6.4.-; 4.2.99.-. Single-stranded DNA-dependent ATP-dependent helicase. Has a role in chromosome translocation. The DNA helicase II complex binds preferentially to fork-like ends of double-stranded DNA in a cell cycle-dependent manner. It works in the 3'-5' direction. Binding to DNA may be mediated by XRCC6. Involved in DNA non-homologous end joining (NHEJ) required for double-strand break repair and V(D)J recombination. The XRCC5/6 dimer acts as regulatory subunit of the DNA-dependent protein kinase complex DNA-PK by increasing the affinity of the catalytic subunit PRKDC to DNA by 100-fold. The XRCC5/6 dimer is probably involved in stabilizing broken DNA ends and bringing them together. The assembly of the DNA-PK complex to DNA ends is required for the NHEJ ligation step. Required for osteocalcin gene expression. Probably also acts as a 5'-deoxyribose-5-phosphate lyase (5'-dRP lyase), by catalyzing the beta-elimination of the 5' deoxyribose-5-phosphate at an abasic site near double-strand breaks. 5'-dRP lyase activity allows to 'clean' the termini of abasic sites, a class of nucleotide damage commonly associated with strand breaks, before such broken ends can be joined. The XRCC5/6 dimer together with APEX1 acts as a negative regulator of transcription.